Kinase: SRC (SRC proto-oncogene, non-receptor tyrosine kinase)
Organism: Gallus gallus
Source: PhosphoSitePlus kinase-substrate dataset
Notation: residue and position, then seven residues on each side, with modifiable residues in lower case

Substrates (10):
- PTK2 (protein tyrosine kinase 2): Y926 DRSNDKVyENVTGLV in Focal_AT (in vivo and in vitro); Y576 RyMEDSTyyKASKGK in PK_Tyr_Ser-Thr (in vivo)
- OCLN (occludin): Y379 PELDESQyETDyTTA (in vitro, human kinase); Y383 ESQyETDyTTAVESS (in vitro, human kinase)
- CACNA1B (calcium voltage-gated channel subunit alpha1 B): Y815 DPEERVRyATTLHIR (in vitro); Y804 RASCEALyNELDPEE (in vitro)
- SRC (SRC proto-oncogene, non-receptor tyrosine kinase): Y416 RLIEDNEyTARQGAK in PK_Tyr_Ser-Thr (in vitro)
- IGF2BP1 (insulin like growth factor 2 mRNA binding protein 1): Y396 SVSGAAPySSFMPPE (in vivo and in vitro, human kinase)
- CDK1 (cyclin dependent kinase 1): Y15 EKIGEGtyGVVYKGR in Pkinase (in vitro, human kinase)
- VCL (vinculin): Y100 QMLQADPySVPARDY in Vinculin (in vivo, human kinase); Y1134 WVRKTPWyQ______ (in vivo and in vitro, human kinase)
- PXN (paxillin): Y40 YPTGNHTyQEIAVPP (in vitro); Y31 FLTEEtPySYPTGNH (in vitro); Y88 PQsQsPIysssAKss in Paxillin (in vitro)
- L1CAM (L1 cell adhesion molecule): Y1186 KDETFGEyRSLESEA in Bravo_FIGEY (in vitro, human kinase)
- RAF1 (Raf-1 proto-oncogene, serine/threonine kinase): Y340 RGQRDssyyWEIEAS (in vivo); Y341 GQRDssyyWEIEASE (in vivo)
